Autophagy-Lysosomal Pathway as Potential Therapeutic Target in Parkinson’s Disease
Autophagy-Lysosomal Pathway as Potential Therapeutic Target in Parkinson’s Disease. Srinivasa Reddy Bonam, et al. Cells. 2021 Dec;10(12):3547. PMC8700067, F2

The three main types of autophagy. Macroautophagy: schematic representation of the sequential steps: initiation/nucleation, phagophore formation, phagophore elongation, closure (autophagosome), fusion, and degradation. Under nutrient/energy-rich conditions (insulin growth factors, amino acids) MTOR inhibits autophagy initiation by regulating the ULK1 complex. In contrast, AMPK activates autophagy in response to stress or starvation. CMA: process that degrades substrates containing a KFERQ-motif (or CMA-targeting recognition motif). The chaperone HSPA8 forms a complex with other co-chaperones (HSP90, HSP40, HSP70-interacting protein/HIP and HSP70-HSP90 organizing protein/HOP) that not only acts as a catalyst allowing unfolded proteins to refold, but also mediates delivery of proteins to the lysosome via the LAMP2A receptor at the lysosomal membrane. Microautophagy: in this process, the cytoplasmic content destined for autophagy is directly engulfed into the lysosome following formation of an invagination. Abbreviations not described in the text: DFCP1, double FYVE domain-containing protein 1; RB1CC1/FIP200, FAK-family interacting protein of 200 kDa; RER, rough ER; UVRAG, UV resistance-associated gene; WIPI, WD repeat domain phosphoinositide-interacting.

Possible Homo sapiens genes, matched automatically to the figure's text: 107966124, AN, MTOR, ULK1, HSPA8, ATG12
